Gluconeogenesis in Chelativorans sp. (strain BNC1)

Class: Carbohydrate biosynthesis

Member: Phosphoenolpyruvate carboxykinase (ATP), gene pckA (Meso_3502), UniProt Q11CK2, EC 4.1.1.49
  oxaloacetate + ATP = phosphoenolpyruvate + ADP + CO2 [RHEA:18617]
  Cofactors: Mn(2+)
  Location: Cytoplasm
  Function: Involved in the gluconeogenesis. Catalyzes the conversion of oxaloacetate (OAA) to phosphoenolpyruvate (PEP) through direct phosphoryl transfer between the nucleoside triphosphate and OAA.
  Evidence for the pathway: by sequence model
Member: Glucose-6-phosphate isomerase, gene pgi (Meso_0070), UniProt Q11MA0, EC 5.3.1.9
  alpha-D-glucose 6-phosphate = beta-D-fructose 6-phosphate [RHEA:11816]
  Location: Cytoplasm
  Function: Catalyzes the reversible isomerization of glucose-6-phosphate to fructose-6-phosphate.
  Evidence for the pathway: by sequence model
Member: Triosephosphate isomerase, gene tpiA (Meso_1636), UniProt Q11HU4, EC 5.3.1.1
  D-glyceraldehyde 3-phosphate = dihydroxyacetone phosphate [RHEA:18585]
  Location: Cytoplasm
  Function: Involved in the gluconeogenesis. Catalyzes stereospecifically the conversion of dihydroxyacetone phosphate (DHAP) to D-glyceraldehyde-3-phosphate (G3P).
  Evidence for the pathway: by sequence model
